RHEA:28170: aliphatic (R)-hydroxynitrile lyase

Enzyme classification: EC 4.1.2.46, aliphatic (R)-hydroxynitrile lyase
Equation: (2R)-2-hydroxy-2-methylbutanenitrile = butan-2-one + hydrogen cyanide
Left side:
- (2R)-2-hydroxy-2-methylbutanenitrile: CHEBI:60908; formula C5H9NO, charge 0; SMILES CC[C@@](C)(O)C#N
Right side:
- butan-2-one: CHEBI:28398; formula C4H8O, charge 0; SMILES CCC(C)=O
- hydrogen cyanide: CHEBI:18407; formula CHN, charge 0; SMILES C#N
Reaction SMILES (left to right): CC[C@@](C)(O)C#N>>CCC(C)=O.C#N
Status: approved, chemically balanced.
Gene Ontology function: GO:0052919 aliphatic (R)-hydroxynitrile lyase activity
Cross-references: MetaCyc RXN-11733

Enzymes curated in Swiss-Prot (1 proteins, 1 organisms):
- Linum usitatissimum (Flax) (Linum humile): Aliphatic (R)-hydroxynitrile lyase (P93243; experimental; PMID:8387315)

Literature: PMID:3377504, PMID:9030531
